MNXR110048: galactoside alpha-1,2-L-fucosyltransferase

Reaction: GDP + alpha-D-Galp-(1->3)-[alpha-L-Fucp-(1->2)]-beta-D-Galp-(1->3)-beta-D-GlcpNAc-(1->3)-beta-D-Galp-(1->4)-beta-D-Glcp-(1->1')-Cer = GDP-L-fucose + G00038
Not balanced or not checked.
EC numbers: 2.4.1.69 (type 1 galactoside alpha-(1,2)-fucosyltransferase)

The same reaction in each source database:
- KEGG R06170 (galactoside alpha-1,2-L-fucosyltransferase): GDP-L-fucose + G00038 <=> GDP + Type IB glycolipid
